Pathway figure: Challenges to Improve Bone Healing Under Diabetic Conditions
Paper: Challenges to Improve Bone Healing Under Diabetic Conditions. Yiling Chen, et al. Front Endocrinol (Lausanne). 2022;13:861878. PMC8996179, F1

Caption: Mechanisms of chronic hyperglycemia on bone healing. Chronic hyperglycemia can lead to oxidative stress, inflammatory reactions, adipogenesis/osteogenesis transformation imbalance, the production of AGEs, signaling pathway activation/inhibition, and bone microvascular changes, which can result in impaired bone healing.
